Reaction: 2 H(+) (MNXM1) + benzoate (MNXM217) + NADPH (MNXM738702) = benzaldehyde (MNXM371) + NADP(+) (MNXM5) + H2O (WATER)
Mass and charge balanced.
Compounds:
- H(+) (MNXM1; mnx:PROTON), H, charge 1, SMILES [H+]
- benzoate (MNXM217; chebi:16150), C7H5O2, charge -1, SMILES O=C([O-])C1=CC=CC=C1
- NADPH (MNXM738702; chebi:57783), C21H26N7O17P3, charge -4, SMILES NC(=O)C1=CN([C@@H]2O[C@H](COP(=O)([O-])OP(=O)([O-])OC[C@H]3O[C@@H](N4C=NC5=C4N=CN=C5N)[C@H](OP(=O)([O-])[O-])[C@@H]3O)[C@@H](O)[C@H]2O)C=CC1
- benzaldehyde (MNXM371; chebi:17169), C7H6O, charge 0, SMILES O=CC1=CC=CC=C1
- NADP(+) (MNXM5; chebi:58349), C21H25N7O17P3, charge -3, SMILES NC(=O)C1=CC=C[N+]([C@@H]2O[C@H](COP(=O)([O-])OP(=O)([O-])OC[C@H]3O[C@@H](N4C=NC5=C4N=CN=C5N)[C@H](OP(=O)([O-])[O-])[C@@H]3O)[C@@H](O)[C@H]2O)=C1
- H2O (WATER; mnx:WATER), H2O, charge 0, SMILES [H]O[H]

The same reaction in each source database:
- KEGG: Benzaldehyde + NADP+ + H2O <=> Benzoate + NADPH + H+
- MetaCyc: benzaldehyde + H2O + NADP+ => benzoate + NADPH + 2 H+
- Rhea: benzaldehyde + NADP(+) + H2O = benzoate + NADPH + 2 H(+)
- SABIO-RK: H2O + NADP+ + Benzaldehyde = H+ + NADPH + Benzoate
- ModelSEED: H2O + NADP + Benzaldehyde = NADPH + 2 H+ + Benzoate
- VMH: Water + Nicotinamide adenine dinucleotide phosphate + Benzaldehyde => Nicotinamide adenine dinucleotide phosphate - reduced + 2 h + benzoate

Names: benzaldehyde:NADP+ oxidoreductase; NADP-linked benzaldehyde dehydrogenase; R01420; benzaldehyde dehydrogenase (NADP); benzaldehyde dehydrogenase (NADP+); aminobutyraldehyde dehydrogenase; aldehyde dehydrogenase (NAD(+)); aldehyde dehydrogenase (NADP(+)); aldehyde dehydrogenase [NAD(P)(+)]; benzaldehyde dehydrogenase (NADP(+))
EC numbers: 1.2.1.19 (aminobutyraldehyde dehydrogenase); 1.2.1.3 (aldehyde dehydrogenase (NAD(+))); 1.2.1.4 (aldehyde dehydrogenase (NADP(+))); 1.2.1.5 (aldehyde dehydrogenase [NAD(P)(+)]); 1.2.1.7 (benzaldehyde dehydrogenase (NADP(+)))
Source identifiers: KEGG R01420, MetaCyc BENZALDEHYDE-DEHYDROGENASE-NADP+-RXN, Rhea 21660, SABIO-RK 1607, ModelSEED rxn01033, VMH BZALDOR
MetaNetX MNXR106982
